PPARD (peroxisome proliferator activated receptor delta)
Homo sapiens, CollecTRI

Content: signed transcription factor to target gene interactions collected from curated and text-mined resources

Activated targets (76):
- FOXO1 (forkhead box O1): ExTRI, GEREDB, NTNU curated (sign from the factor's usual mode); PMID 18308721
- UCP3 (uncoupling protein 3): ExTRI, NTNU curated (sign from the factor's usual mode); PMID 12843208
- ACOX1 (acyl-CoA oxidase 1): GEREDB (sign from the factor's usual mode); PMID 13130515
- SLC25A20 (solute carrier family 25 member 20): SIGNOR; PMID 19577614
- GPAT4 (glycerol-3-phosphate acyltransferase 4): GEREDB; PMID 20719759
- PCK1 (phosphoenolpyruvate carboxykinase 1): ExTRI, NTNU curated; PMID 11728630
- LPL (lipoprotein lipase): TRRUST; PMID 10634806
- CXCL8 (C-X-C motif chemokine ligand 8): ExTRI, GEREDB, NTNU curated; PMID 19395102, 20592029
- CEBPB (CCAAT enhancer binding protein beta): GEREDB (sign from the factor's usual mode); PMID 16061473
- GPAM (glycerol-3-phosphate acyltransferase, mitochondrial): GEREDB; PMID 20719759
- NOS2 (nitric oxide synthase 2): ExTRI, GEREDB (sign from the factor's usual mode); PMID 17620284, 19587222
- NAMPT (nicotinamide phosphoribosyltransferase): ExTRI, NTNU curated (sign from the factor's usual mode); PMID 24930994
- VEGFA (vascular endothelial growth factor A): ExTRI, GEREDB, NTNU curated; PMID 17693664, 19436036, 23049921, 23086933
- CRYBA1 (crystallin beta A1): GEREDB (sign from the factor's usual mode); PMID 17931883
- CAT (catalase): GEREDB, SIGNOR, TRRUST; PMID 18048767
- PTGS2 (prostaglandin-endoperoxide synthase 2): ExTRI, GEREDB, NTNU curated; PMID 12901877, 16966336, 17178883, 17693664, 18566335
- ANGPTL4 (angiopoietin like 4): ExTRI, NTNU curated, TRRUST; PMID 15190076, 20516370, 21966511, 23208498
- MMP9 (matrix metallopeptidase 9): ExTRI, GEREDB, NTNU curated (sign from the factor's usual mode); PMID 12419217, 21496113
- MFN2 (mitofusin 2): ExTRI, NTNU curated (sign from the factor's usual mode); PMID 19265701
- TGFB1 (transforming growth factor beta 1): CytReg, ExTRI, NTNU curated; PMID 18007025
- HBEGF (heparin binding EGF like growth factor): ExTRI, NTNU curated; PMID 17637826
- CALR (calreticulin): ExTRI, NTNU curated (sign from the factor's usual mode); PMID 20107107
- SAT1 (spermidine/spermine N1-acetyltransferase 1): DoRothEA-A, HTRI, TRRUST; PMID 14506281
- CD36 (CD36 molecule (CD36 blood group)): GEREDB; PMID 10991946
- PDK4 (pyruvate dehydrogenase kinase 4): ExTRI, GEREDB, NTNU curated, TRRUST; PMID 15955060, 18308721, 19928766, 21750705
- CPT1A (carnitine palmitoyltransferase 1A): ExTRI, NTNU curated (sign from the factor's usual mode); PMID 17540403
- TIMP1 (TIMP metallopeptidase inhibitor 1): TRRUST; PMID 17511960
- PLIN2 (perilipin 2): ExTRI, NTNU curated; PMID 20516370, 21750705
- MAFA (MAF bZIP transcription factor A): ExTRI, NTNU curated; PMID 22466807
- PPARG (peroxisome proliferator activated receptor gamma): GEREDB; PMID 10991946, 20097210, 20176998
- ILK (integrin linked kinase): GEREDB (sign from the factor's usual mode); PMID 14748722, 16581799, 19935699
- ACSL3 (acyl-CoA synthetase long chain family member 3): ExTRI, GEREDB, NTNU curated; PMID 20308079
- PDPK1 (3-phosphoinositide dependent protein kinase 1): GEREDB; PMID 14748722, 16581799
- CYP1A1 (cytochrome P450 family 1 subfamily A member 1): ExTRI, NTNU curated (sign from the factor's usual mode); PMID 24639079
- CTSE (cathepsin E): GEREDB; PMID 16618765
- SLC2A4 (solute carrier family 2 member 4): ExTRI, NTNU curated (sign from the factor's usual mode); PMID 18037994
- PPARGC1A (PPARG coactivator 1 alpha): ExTRI, GEREDB, NTNU curated; PMID 17084713, 17275789, 18509063
- UBC (ubiquitin C): GEREDB (sign from the factor's usual mode); PMID 15033975
- PNPLA2 (patatin like domain 2, triacylglycerol lipase): ExTRI, NTNU curated; PMID 16467150
- ACSL6 (acyl-CoA synthetase long chain family member 6): GEREDB; PMID 10585473
- TWIST1 (twist family bHLH transcription factor 1): GEREDB (sign from the factor's usual mode); PMID 19345188
- SCARB2 (scavenger receptor class B member 2): GEREDB; PMID 19439761
- RGS5 (regulator of G protein signaling 5): ExTRI, GEREDB, NTNU curated; PMID 18337495, 22962432
- SIRT1 (sirtuin 1): ExTRI, NTNU curated; PMID 20160399
- ANGPT1 (angiopoietin 1): GEREDB (sign from the factor's usual mode); PMID 19962446
- FABP4 (fatty acid binding protein 4): GEREDB; PMID 10991946
- MOG (myelin oligodendrocyte glycoprotein): ExTRI, NTNU curated (sign from the factor's usual mode); PMID 22879602
- FABP6 (fatty acid binding protein 6): ExTRI, GEREDB, NTNU curated; PMID 15936983
- HMOX1 (heme oxygenase 1): NTNU curated (sign from the factor's usual mode); PMID 19903700
- SOD2 (superoxide dismutase 2): GEREDB; PMID 20075336
- MUC1 (mucin 1, cell surface associated): ExTRI, NTNU curated; PMID 15572671
- CNR1 (cannabinoid receptor 1): GEREDB (sign from the factor's usual mode); PMID 17223076
- PPARA (peroxisome proliferator activated receptor alpha): GEREDB, NTNU curated; PMID 11867749, 16288226, 18445701, 19483106
- NPC1L1 (NPC1 like intracellular cholesterol transporter 1): ExTRI, NTNU curated; PMID 22729460
- SOD1 (superoxide dismutase 1): GEREDB, SIGNOR, TRRUST; PMID 18048767, 20075336
- SKI (SKI proto-oncogene): ExTRI, NTNU curated; PMID 23052247
- MAT2A (methionine adenosyltransferase 2A): ExTRI, NTNU curated; PMID 22271545
- PLA2G2A (phospholipase A2 group IIA): ExTRI, NTNU curated (sign from the factor's usual mode); PMID 17908795
- RAB9A (RAB9A, member RAS oncogene family): GEREDB; PMID 19439761
- FN1 (fibronectin 1): GEREDB; PMID 19538467
- PLP1 (proteolipid protein 1): ExTRI, NTNU curated (sign from the factor's usual mode); PMID 22879602
- RGS4 (regulator of G protein signaling 4): GEREDB; PMID 18337495
- YWHAE (tyrosine 3-monooxygenase/tryptophan 5-monooxygenase activation protein epsilon): ExTRI, GEREDB, NTNU curated, TFactS; PMID 17303761, 17409426, 18678619
- BCL2 (BCL2 apoptosis regulator): GEREDB; PMID 20445066
- BCL2L1 (BCL2 like 1): GEREDB; PMID 18566335
- PLIN5 (perilipin 5): ExTRI, NTNU curated (sign from the factor's usual mode); PMID 23606724
- APOA2 (apolipoprotein A2): ExTRI, GEREDB, NTNU curated; PMID 18506377
- CERK (ceramide kinase): ExTRI, GEREDB, NTNU curated; PMID 18565104
- PTGER4 (prostaglandin E receptor 4): ExTRI, GEREDB, NTNU curated; PMID 16061473, 19347285
- LPIN2 (lipin 2): ExTRI, NTNU curated; PMID 19805517
- SLC27A1 (solute carrier family 27 member 1): ExTRI, NTNU curated; PMID 9933587
- INSIG1 (insulin induced gene 1): ExTRI, GEREDB, NTNU curated; PMID 18627005
- SERPINA3 (serpin family A member 3): ExTRI, GEREDB, NTNU curated (sign from the factor's usual mode); PMID 17461989
- TXN (thioredoxin): GEREDB, SIGNOR, TRRUST; PMID 18048767
- ACADL (acyl-CoA dehydrogenase long chain): GEREDB; PMID 20040361
- UCP1 (uncoupling protein 1): GEREDB; PMID 14677574

Repressed targets (24):
- ACACA (acetyl-CoA carboxylase alpha): GEREDB; PMID 18627005
- ACTG2 (actin gamma 2, smooth muscle): GEREDB; PMID 17543901
- ANG (angiogenin): TRRUST; PMID 17511960
- ANGPTL3 (angiopoietin like 3): ExTRI, GEREDB, NTNU curated; PMID 16806672
- APOB (apolipoprotein B): GEREDB; PMID 16542871
- APOE (apolipoprotein E): ExTRI, NTNU curated; PMID 11557774
- APOM (apolipoprotein M): GEREDB; PMID 16542871
- CCL2 (C-C motif chemokine ligand 2): GEREDB; PMID 18007025
- CEBPA (CCAAT enhancer binding protein alpha): GEREDB; PMID 19347285, 20097210
- F3 (coagulation factor III, tissue factor): GEREDB; PMID 17724132
- FASN (fatty acid synthase): GEREDB; PMID 18627005
- GYS2 (glycogen synthase 2): ExTRI, GEREDB, NTNU curated; PMID 17437057
- HSD11B2 (hydroxysteroid 11-beta dehydrogenase 2): ExTRI, GEREDB, NTNU curated, SIGNOR, TRRUST; PMID 15591138
- IHH (Indian hedgehog signaling molecule): GEREDB; PMID 16890607
- IL17A (interleukin 17A): GEREDB; PMID 20406305
- IL6 (interleukin 6): GEREDB; PMID 19395102
- INS (insulin): GEREDB; PMID 15793256
- LEP (leptin): ExTRI, NTNU curated; PMID 21598253
- MYOD1 (myogenic differentiation 1): GEREDB; PMID 12878168
- PTK2 (protein tyrosine kinase 2): GEREDB; PMID 19224536
- SLC2A1 (solute carrier family 2 member 1): GEREDB; PMID 20107107
- SREBF1 (sterol regulatory element binding transcription factor 1): GEREDB; PMID 15793256, 18627005
- VCAM1 (vascular cell adhesion molecule 1): GEREDB; PMID 11821020, 16115476
- WT1 (WT1 transcription factor): ExTRI, NTNU curated; PMID 20066433
